Pathway figure: Plantamajoside Promotes NGF/TrkA Pathway to Inhibit Neuronal Apoptosis and Improve Diabetic Peripheral Neuropathy
Paper: Plantamajoside Promotes NGF/TrkA Pathway to Inhibit Neuronal Apoptosis and Improve Diabetic Peripheral Neuropathy. Qingshan Hai, et al. J Cell Mol Med. 2025 Apr;29(8). PMC12034938, F8
Text mining of the figure suggests these Homo sapiens genes: NGF, BAX, BCL2

Caption: PMS activates the NGF/TrkA pathway, which in turn inhibits cell apoptosis, ultimately leading to improved nerve damage in DPN
